Particulate Matter (part 34 of 42)
Mus musculus, Comparative Toxicogenomics Database, MeSH D052638

- Melatonin inhibits the reaction [Particulate Matter results in increased acetylation of TP53 protein] (PMID 37994397)
- [Particulate Matter co-treated with Dietary Fats] results in increased acetylation of TP53 protein (PMID 37994397)
- [Air Pollutants results in increased abundance of Particulate Matter] which results in increased expression of TPD52L1 mRNA (PMID 32780721)
- [Particulate Matter results in increased abundance of Nitrates] which results in increased expression of TPI1 mRNA (PMID 35964746)
- [Air Pollutants results in increased abundance of Particulate Matter] which results in increased expression of TPM2 mRNA (PMID 32780721)
- [Particulate Matter results in increased abundance of Nitrates] which results in increased expression of TPM2 mRNA (PMID 35964746)
- [Particulate Matter results in increased abundance of Nitrates] which results in increased expression of TPM3 mRNA (PMID 35964746)
- [Air Pollutants results in increased abundance of Particulate Matter] which results in increased expression of TPM4 mRNA (PMID 32579111)
- [Particulate Matter results in increased abundance of Nitrates] which results in increased expression of TPM4 mRNA (PMID 35964746)
- [Air Pollutants results in increased abundance of Particulate Matter] which results in increased expression of TPO mRNA (PMID 20932730)
- [Vehicle Emissions results in increased abundance of Particulate Matter] which results in decreased expression of TPPP3 mRNA (PMID 31568751)
- [Particulate Matter results in increased abundance of Nitrates] which results in increased expression of TPST1 mRNA (PMID 35964746)
- [Particulate Matter results in increased abundance of Nitrates] which results in increased expression of TPST2 mRNA (PMID 35964746)
- [Air Pollutants results in increased abundance of Particulate Matter] which results in increased expression of TPT1 mRNA (PMID 32579111)
- [Air Pollutants results in increased abundance of Particulate Matter] which results in decreased expression of TPX2 mRNA (PMID 36008994)
- [Air Pollutants results in increased abundance of Particulate Matter] which results in increased expression of TPX2 mRNA (PMID 34356074)
- [Particulate Matter results in increased abundance of Nitrates] which results in increased expression of TRABD mRNA (PMID 35964746)
- [Particulate Matter results in increased abundance of Nitrates] which results in increased expression of TRADD mRNA (PMID 35964746)
- [Air Pollutants results in increased abundance of Particulate Matter] which results in increased expression of TRAF1 mRNA (PMID 36008994)
- [Particulate Matter results in increased abundance of Nitrates] which results in increased expression of TRAF3IP3 mRNA (PMID 35964746)
- [Particulate Matter results in increased abundance of Nitrates] which results in increased expression of TRAF5 mRNA (PMID 35964746)
- [Air Pollutants results in increased abundance of Particulate Matter] which results in increased expression of TRAF6 mRNA (PMID 35795853)
- [Air Pollutants results in increased abundance of Particulate Matter] which results in increased expression of TRAF6 protein (PMID 35795853)
- salvianolic acid B inhibits the reaction [[Air Pollutants results in increased abundance of Particulate Matter] which results in increased expression of TRAF6 mRNA] (PMID 35795853)
- salvianolic acid B inhibits the reaction [[Air Pollutants results in increased abundance of Particulate Matter] which results in increased expression of TRAF6 protein] (PMID 35795853)
- ST2825 inhibits the reaction [[Air Pollutants results in increased abundance of Particulate Matter] which results in increased expression of TRAF6 mRNA] (PMID 35795853)
- ST2825 inhibits the reaction [[Air Pollutants results in increased abundance of Particulate Matter] which results in increased expression of TRAF6 protein] (PMID 35795853)
- [Particulate Matter results in increased abundance of Nitrates] which results in increased expression of TRAF7 mRNA (PMID 35964746)
- [Air Pollutants results in increased abundance of Particulate Matter] which results in increased expression of TRAK1 mRNA (PMID 32579111)
- [Particulate Matter results in increased abundance of Nitrates] which results in increased expression of TRAK1 mRNA (PMID 35964746)
- [Air Pollutants results in increased abundance of Particulate Matter] which results in increased expression of TRANK1 mRNA (PMID 32579111)
- [Particulate Matter results in increased abundance of Nitrates] which results in increased expression of TRAPPC2 mRNA (PMID 35964746)
- [Particulate Matter results in increased abundance of Nitrates] which results in increased expression of TRAPPC3 mRNA (PMID 35964746)
- [Particulate Matter results in increased abundance of Nitrates] which results in increased expression of TRAPPC4 mRNA (PMID 35964746)
- [Particulate Matter results in increased abundance of Nitrates] which results in increased expression of TRAPPC5 mRNA (PMID 35964746)
- [Particulate Matter results in increased abundance of Nitrates] which results in increased expression of TRAPPC6A mRNA (PMID 35964746)
- [Particulate Matter results in increased abundance of Nitrates] which results in increased expression of TRAPPC6B mRNA (PMID 35964746)
- [Air Pollutants results in increased abundance of Particulate Matter] which results in increased expression of TRAPPC9 mRNA (PMID 32579111)
- [Particulate Matter results in increased abundance of Nitrates] which results in increased expression of TRAPPC9 mRNA (PMID 35964746)
- [Air Pollutants results in increased abundance of Particulate Matter] which results in decreased expression of TRAT1 mRNA (PMID 32579111)
- [Vehicle Emissions results in increased abundance of Particulate Matter] which results in increased expression of TRBC2 mRNA (PMID 34429070)
- [Particulate Matter results in increased abundance of Nitrates] which results in increased expression of TRBD2 mRNA (PMID 35964746)
- [Particulate Matter results in increased abundance of Nitrates] which results in increased expression of TRBJ2-3 mRNA (PMID 35964746)
- [Particulate Matter results in increased abundance of Nitrates] which results in increased expression of TRBV12-2 mRNA (PMID 35964746)
- [Particulate Matter results in increased abundance of Nitrates] which results in increased expression of TRBV13-3 mRNA (PMID 35964746)
- [Air Pollutants results in increased abundance of Particulate Matter] which results in decreased expression of TREM1 mRNA (PMID 29883952)
- astaxanthine inhibits the reaction [[Vehicle Emissions results in increased abundance of Particulate Matter] which results in increased expression of TREM2 mRNA] (PMID 33008094)
- TREM2 protein affects the susceptibility to [Vehicle Emissions results in increased abundance of Particulate Matter] (PMID 33222683)
- [Vehicle Emissions results in increased abundance of Particulate Matter] which results in increased expression of TREM2 mRNA (PMID 33008094)
- [Particulate Matter results in increased abundance of Nitrates] which results in increased expression of TREML1 mRNA (PMID 35964746)
- [Particulate Matter results in increased abundance of Nitrates] which results in increased expression of TREML2 mRNA (PMID 35964746)
- [Air Pollutants results in increased abundance of Particulate Matter] which results in increased expression of TRERF1 mRNA (PMID 32579111)
- [Vehicle Emissions results in increased abundance of Particulate Matter] which results in decreased expression of TRERF1 mRNA (PMID 36246901)
- [Air Pollutants results in increased abundance of Particulate Matter] which results in decreased expression of TRF mRNA (PMID 29883952)
- [Vehicle Emissions results in increased abundance of Particulate Matter] which results in increased expression of TRH mRNA (PMID 34429070)
- [Particulate Matter results in increased abundance of Nitrates] which results in increased expression of TRIAP1 mRNA (PMID 35964746)
- [Air Pollutants results in increased abundance of Particulate Matter] which results in decreased expression of TRIB3 mRNA (PMID 32780721)
- [Air Pollutants results in increased abundance of Particulate Matter] which results in increased expression of TRIB3 mRNA (PMID 36008994)
- [Vehicle Emissions results in increased abundance of Particulate Matter] which results in increased expression of TRIB3 mRNA (PMID 31568751)
- [Air Pollutants results in increased abundance of Particulate Matter] which results in increased expression of TRIM21 mRNA (PMID 36008994)
- [Vehicle Emissions results in increased abundance of Particulate Matter] which results in increased expression of TRIM24 mRNA (PMID 36246901)
- [Particulate Matter results in increased abundance of Nitrates] which results in increased expression of TRIM27 mRNA (PMID 35964746)
- [Particulate Matter results in increased abundance of Nitrates] which results in increased expression of TRIM28 mRNA (PMID 35964746)
- [Air Pollutants results in increased abundance of Particulate Matter] which results in increased expression of TRIM3 mRNA (PMID 32579111)
- [Air Pollutants results in increased abundance of Particulate Matter] which results in increased expression of TRIM30A mRNA (PMID 36008994)
- [Air Pollutants results in increased abundance of Particulate Matter] which results in increased expression of TRIM30C mRNA (PMID 36008994)
- [Air Pollutants results in increased abundance of Particulate Matter] which results in increased expression of TRIM32 mRNA (PMID 32579111)
- [Particulate Matter results in increased abundance of Nitrates] which results in increased expression of TRIM34A mRNA (PMID 35964746)
- [Particulate Matter results in increased abundance of Nitrates] which results in increased expression of TRIM35 mRNA (PMID 35964746)
- [Air Pollutants results in increased abundance of Particulate Matter] which results in increased expression of TRIM36 mRNA (PMID 29883952)
- [Air Pollutants results in increased abundance of Particulate Matter] which results in increased expression of TRIM41 mRNA (PMID 32579111)
- [Particulate Matter results in increased abundance of Nitrates] which results in increased expression of TRIM44 mRNA (PMID 35964746)
- [Air Pollutants results in increased abundance of Particulate Matter] which results in increased expression of TRIM46 mRNA (PMID 32579111)
- [Air Pollutants results in increased abundance of Particulate Matter] which results in decreased expression of TRIM54 mRNA (PMID 29883952)
- [Air Pollutants results in increased abundance of Particulate Matter] which results in decreased expression of TRIM56 mRNA (PMID 29883952)
- [Particulate Matter results in increased abundance of Nitrates] which results in increased expression of TRIM56 mRNA (PMID 35964746)
- [Air Pollutants results in increased abundance of Particulate Matter] which results in increased expression of TRIM63 mRNA (PMID 39002939)
- [Particulate Matter results in increased abundance of Nitrates] which results in increased expression of TRIM8 mRNA (PMID 35964746)
- [Air Pollutants results in increased abundance of Particulate Matter] which results in increased expression of TRIO mRNA (PMID 32579111)
- [Particulate Matter results in increased abundance of Nitrates] which results in increased expression of TRIP12 mRNA (PMID 35964746)
- [Air Pollutants results in increased abundance of Particulate Matter] which results in decreased expression of TRIP13 mRNA (PMID 36008994)
- [Particulate Matter results in increased abundance of Nitrates] which results in increased expression of TRMT2A mRNA (PMID 35964746)
- [Particulate Matter results in increased abundance of Nitrates] which results in increased expression of TRNAU1AP mRNA (PMID 35964746)
- [Particulate Matter results in increased abundance of Nitrates] which results in increased expression of TRNP mRNA (PMID 35964746)
- [Air Pollutants results in increased abundance of Particulate Matter] which results in decreased expression of TROAP mRNA (PMID 36008994)
- [Particulate Matter co-treated with Sulfur Dioxide co-treated with Nitrogen Dioxide] results in increased expression of TRP53 protein (PMID 27521637)
- Particulate Matter results in decreased phosphorylation of and results in decreased expression of TRP53 protein (PMID 25336953)
- [Particulate Matter results in increased abundance of Nitrates] which results in increased expression of TRP53 mRNA (PMID 35964746)
- [Air Pollutants results in increased abundance of Particulate Matter] which results in decreased expression of TRP53I11 mRNA (PMID 29883952)
- [Air Pollutants results in increased abundance of Particulate Matter] which results in increased expression of TRP53I11 mRNA (PMID 32579111)
- [Particulate Matter results in increased abundance of Nitrates] which results in increased expression of TRP53I11 mRNA (PMID 35964746)
- [Vehicle Emissions results in increased abundance of Particulate Matter] which results in increased expression of TRP53INP1 mRNA (PMID 36246901)
- TRPA1 gene mutant form affects the susceptibility to [Particulate Matter co-treated with Acrolein] (PMID 30351402)
- [Air Pollutants results in increased abundance of Particulate Matter] which affects the expression of TRPC1 mRNA (PMID 29883952)
- [Vehicle Emissions results in increased abundance of Particulate Matter] which results in increased expression of TRPM4 mRNA (PMID 36246901)
- [Air Pollutants results in increased abundance of Particulate Matter] which results in increased expression of TRPM6 mRNA (PMID 29883952)
- [Vehicle Emissions results in increased abundance of Particulate Matter] which results in increased expression of TRPM6 mRNA (PMID 34429070)
- [Particulate Matter results in increased abundance of Nitrates] which results in increased expression of TRPV2 mRNA (PMID 35964746)
- [Vehicle Emissions results in increased abundance of Particulate Matter] which results in decreased expression of TRPV6 mRNA (PMID 34429070)
- [Air Pollutants results in increased abundance of Particulate Matter] which results in increased expression of TRRAP mRNA (PMID 32579111)
- [Air Pollutants results in increased abundance of Particulate Matter] which results in increased expression of TSC2 mRNA (PMID 32579111)
- [Particulate Matter results in increased abundance of Nitrates] which results in increased expression of TSC2 mRNA (PMID 35964746)
- [Particulate Matter results in increased abundance of Nitrates] which results in increased expression of TSC22D1 mRNA (PMID 35964746)
- [Air Pollutants results in increased abundance of Particulate Matter] which results in increased expression of TSC22D3 mRNA (PMID 34327871)
- [Air Pollutants results in increased abundance of Particulate Matter] which results in increased expression of TSEN2 mRNA (PMID 29883952)
- [Vehicle Emissions results in increased abundance of Particulate Matter] which results in increased expression of TSHZ1 mRNA (PMID 31568751)
- Particulate Matter promotes the reaction [Ovalbumin results in increased expression of TSLP mRNA] (PMID 30969813)
- [Particulate Matter results in increased abundance of Nitrates] which results in increased expression of TSNAX mRNA (PMID 35964746)
- [Particulate Matter results in increased abundance of Nitrates] which results in increased expression of TSPAN14 mRNA (PMID 35964746)
- [Air Pollutants results in increased abundance of Particulate Matter] which results in increased expression of TSPAN15 mRNA (PMID 32579111)
- [Particulate Matter results in increased abundance of Nitrates] which results in increased expression of TSPAN17 mRNA (PMID 35964746)
- [Air Pollutants results in increased abundance of Particulate Matter] which results in increased expression of TSPAN2 mRNA (PMID 32579111)
- [Particulate Matter results in increased abundance of Nitrates] which results in increased expression of TSPAN2 mRNA (PMID 35964746)
- [Particulate Matter results in increased abundance of Nitrates] which results in increased expression of TSPAN9 mRNA (PMID 35964746)
- [Air Pollutants results in increased abundance of Particulate Matter] which results in decreased expression of TSPO mRNA (PMID 29883952)
- [Particulate Matter results in increased abundance of Nitrates] which results in increased expression of TSPO mRNA (PMID 35964746)
- [Air Pollutants results in increased abundance of Particulate Matter] which results in decreased expression of TSPYL4 mRNA (PMID 29883952)
- [Particulate Matter results in increased abundance of Nitrates] which results in increased expression of TSSC4 mRNA (PMID 35964746)
- [Air Pollutants results in increased abundance of Particulate Matter] which results in decreased expression of TSSK2 mRNA (PMID 29883952)
- [Air Pollutants results in increased abundance of Particulate Matter] which results in decreased expression of TSSK4 mRNA (PMID 32579111)
- [Air Pollutants results in increased abundance of Particulate Matter] which results in decreased expression of TSTD1 mRNA (PMID 32579111)
- [Air Pollutants results in increased abundance of Particulate Matter] which results in increased expression of TTBK1 mRNA (PMID 32579111)
- [Particulate Matter results in increased abundance of Nitrates] which results in increased expression of TTC1 mRNA (PMID 35964746)
- [Air Pollutants results in increased abundance of Particulate Matter] which results in increased expression of TTC17 mRNA (PMID 32579111)
- [Air Pollutants results in increased abundance of Particulate Matter] which results in increased expression of TTC7B mRNA (PMID 32579111)
- [Air Pollutants results in increased abundance of Particulate Matter] which results in decreased expression of TTK mRNA (PMID 36008994)
- [Particulate Matter results in increased abundance of Nitrates] which results in increased expression of TTLL1 mRNA (PMID 35964746)
- [Air Pollutants results in increased abundance of Particulate Matter] which results in increased expression of TTLL12 mRNA (PMID 32579111)
- [TTN gene mutant form affects the susceptibility to Particulate Matter] which results in increased expression of TTN mRNA (PMID 21222557, 21222557)
- [Particulate Matter results in increased abundance of Nitrates] which results in increased expression of TTPAL mRNA (PMID 35964746)
- [Air Pollutants results in increased abundance of Particulate Matter] which results in increased expression of TTYH3 mRNA (PMID 32579111)
- [Air Pollutants results in increased abundance of Particulate Matter] which results in increased expression of TUBA1A mRNA (PMID 34356074)
- [Particulate Matter results in increased abundance of Nitrates] which results in increased expression of TUBA1A mRNA (PMID 35964746)
- [Air Pollutants results in increased abundance of Particulate Matter] which results in increased expression of TUBA4A mRNA (PMID 32780721)
- [Particulate Matter results in increased abundance of Nitrates] which results in increased expression of TUBB1 mRNA (PMID 35964746)
- [Air Pollutants results in increased abundance of Particulate Matter] which results in decreased expression of TUBB2A mRNA (PMID 32780721)
- [Particulate Matter results in increased abundance of Nitrates] which results in increased expression of TUBB2A mRNA (PMID 35964746)
- [Particulate Matter results in increased abundance of Nitrates] which results in increased expression of TUBB2B mRNA (PMID 35964746)
- [Air Pollutants results in increased abundance of Particulate Matter] which results in increased expression of TUBB4A mRNA (PMID 32579111)
- [Particulate Matter results in increased abundance of Nitrates] which results in increased expression of TUBB4B mRNA (PMID 35964746)
- [Particulate Matter results in increased abundance of Nitrates] which results in increased expression of TUBB5 mRNA (PMID 35964746)
- [Air Pollutants results in increased abundance of Particulate Matter] which results in increased expression of TUBD1 mRNA (PMID 29883952)
- [Air Pollutants results in increased abundance of Particulate Matter] which results in increased expression of TUBGCP2 mRNA (PMID 32579111)
- [Particulate Matter results in increased abundance of Nitrates] which results in increased expression of TUBGCP2 mRNA (PMID 35964746)
- [Air Pollutants results in increased abundance of Particulate Matter] which results in increased expression of TUBGCP6 mRNA (PMID 32579111)
- [Particulate Matter results in increased abundance of Nitrates] which results in increased expression of TUFM mRNA (PMID 35964746)
- [Particulate Matter results in increased abundance of Nitrates] which results in increased expression of TUSC2 mRNA (PMID 35964746)
- [Air Pollutants results in increased abundance of Particulate Matter] which results in decreased expression of TUSC5 mRNA (PMID 29883952)
- [Particulate Matter results in increased abundance of Nitrates] which results in increased expression of TUT1 mRNA (PMID 35964746)
- [Air Pollutants results in increased abundance of Particulate Matter] which results in increased expression of TVP23B mRNA (PMID 32579111)
- [Air Pollutants results in increased abundance of Particulate Matter] which results in increased expression of TVP23BOS mRNA (PMID 29883952)
- [Air Pollutants results in increased abundance of Particulate Matter] which results in increased expression of TWF1 mRNA (PMID 32579111)
- [Air Pollutants results in increased abundance of Particulate Matter] which results in decreased expression of TWIST1 mRNA (PMID 29883952)
- [Particulate Matter results in increased abundance of Nitrates] which results in increased expression of TWSG1 mRNA (PMID 35964746)
- [Air Pollutants results in increased abundance of Particulate Matter] which results in increased expression of TXLNA mRNA (PMID 32579111)
- [Particulate Matter results in increased abundance of Nitrates] which results in increased expression of TXLNA mRNA (PMID 35964746)
- [Air Pollutants results in increased abundance of Particulate Matter] which results in increased expression of TXNDC11 mRNA (PMID 32579111)
- [Air Pollutants results in increased abundance of Particulate Matter] which results in increased expression of TXNDC17 mRNA (PMID 32579111)
- [Particulate Matter results in increased abundance of Nitrates] which results in increased expression of TXNDC17 mRNA (PMID 35964746)
- [Particulate Matter results in increased abundance of Nitrates] which results in increased expression of TXNDC5 mRNA (PMID 35964746)
- andrographolide inhibits the reaction [[Tobacco Smoke Pollution results in increased abundance of Particulate Matter] which results in increased expression of TXNIP protein] (PMID 37987454)
- [Tobacco Smoke Pollution results in increased abundance of Particulate Matter] which results in increased expression of TXNIP protein (PMID 37987454)
- [Air Pollutants results in increased abundance of Particulate Matter] which results in increased expression of TXNRD1 mRNA (PMID 36008994)
- [Vehicle Emissions results in increased abundance of Particulate Matter] which results in increased expression of TXNRD1 mRNA (PMID 31568751)
- [Vehicle Emissions results in increased abundance of Particulate Matter] which results in decreased expression of TYROBP mRNA (PMID 31568751)
- [Particulate Matter results in increased abundance of Nitrates] which results in increased expression of TYSND1 mRNA (PMID 35964746)
- [Air Pollutants results in increased abundance of Particulate Matter] which results in increased expression of U2AF1 mRNA (PMID 29883952)
- [Particulate Matter results in increased abundance of Nitrates] which results in increased expression of U2AF1 mRNA (PMID 35964746)
- [Particulate Matter results in increased abundance of Nitrates] which results in increased expression of U2AF2 mRNA (PMID 35964746)
- [Air Pollutants results in increased abundance of Particulate Matter] which results in increased expression of UBA1 mRNA (PMID 32579111)
- [Particulate Matter results in increased abundance of Nitrates] which results in increased expression of UBALD1 mRNA (PMID 35964746)
- [Particulate Matter results in increased abundance of Nitrates] which results in increased expression of UBAP1 mRNA (PMID 35964746)
- [Air Pollutants results in increased abundance of Particulate Matter] which results in increased expression of UBAP2 mRNA (PMID 32579111)
- [Particulate Matter results in increased abundance of Nitrates] which results in increased expression of UBAP2 mRNA (PMID 35964746)
- [Air Pollutants results in increased abundance of Particulate Matter] which results in increased expression of UBAP2L mRNA (PMID 32579111)
- [Particulate Matter results in increased abundance of Nitrates] which results in increased expression of UBASH3B mRNA (PMID 35964746)
- [Air Pollutants results in increased abundance of Particulate Matter] which results in increased expression of UBE2A mRNA (PMID 32579111)
- [Particulate Matter results in increased abundance of Nitrates] which results in increased expression of UBE2A mRNA (PMID 35964746)
- [Air Pollutants results in increased abundance of Particulate Matter] which results in decreased expression of UBE2C mRNA (PMID 36008994)
- [Particulate Matter results in increased abundance of Nitrates] which results in increased expression of UBE2D1 mRNA (PMID 35964746)
- [Air Pollutants results in increased abundance of Particulate Matter] which results in increased expression of UBE2D2A mRNA (PMID 32579111)
- [Air Pollutants results in increased abundance of Particulate Matter] which results in increased expression of UBE2D3 mRNA (PMID 32579111)
- [Particulate Matter results in increased abundance of Nitrates] which results in increased expression of UBE2I mRNA (PMID 35964746)
- [Particulate Matter results in increased abundance of Nitrates] which results in increased expression of UBE2L3 mRNA (PMID 35964746)
- [Air Pollutants results in increased abundance of Particulate Matter] which results in increased expression of UBE2O mRNA (PMID 32579111)
- [Particulate Matter results in increased abundance of Nitrates] which results in increased expression of UBE2Q1 mRNA (PMID 35964746)
- [Air Pollutants results in increased abundance of Particulate Matter] which results in decreased expression of UBE2T mRNA (PMID 36008994)
- [Air Pollutants results in increased abundance of Particulate Matter] which results in increased expression of UBE2V2 mRNA (PMID 32579111)
- [Particulate Matter results in increased abundance of Nitrates] which results in increased expression of UBE2Z mRNA (PMID 35964746)
- [Air Pollutants results in increased abundance of Particulate Matter] which results in increased expression of UBE3B mRNA (PMID 32579111)
- [Particulate Matter results in increased abundance of Nitrates] which results in increased expression of UBE4B mRNA (PMID 35964746)
- [Air Pollutants results in increased abundance of Particulate Matter] which results in increased expression of UBLCP1 mRNA (PMID 32579111)
- [Air Pollutants results in increased abundance of Particulate Matter] which results in increased expression of UBOX5 mRNA (PMID 32579111)
- [Particulate Matter results in increased abundance of Nitrates] which results in increased expression of UBQLN2 mRNA (PMID 35964746)
- [Particulate Matter results in increased abundance of Nitrates] which results in increased expression of UBR5 mRNA (PMID 35964746)
- [Particulate Matter results in increased abundance of Nitrates] which results in increased expression of UBR7 mRNA (PMID 35964746)
- [Particulate Matter results in increased abundance of Nitrates] which results in increased expression of UBTF mRNA (PMID 35964746)
- [Particulate Matter results in increased abundance of Nitrates] which results in increased expression of UBXN6 mRNA (PMID 35964746)
- [Particulate Matter results in increased abundance of Nitrates] which results in increased expression of UBXN8 mRNA (PMID 35964746)
- [Air Pollutants results in increased abundance of Particulate Matter] which results in decreased expression of UCK1 mRNA (PMID 29883952)
- [Particulate Matter results in increased abundance of Nitrates] which results in increased expression of UCK1 mRNA (PMID 35964746)
- [Air Pollutants results in increased abundance of Particulate Matter] which results in increased expression of UCK2 mRNA (PMID 34356074)
- [Vehicle Emissions results in increased abundance of Particulate Matter] which results in decreased expression of UCN2 mRNA (PMID 36246901)
- [Air Pollutants results in increased abundance of Particulate Matter] which results in decreased expression of UCP1 mRNA (PMID 33241196, 34327871)
- [Air Pollutants results in increased abundance of Particulate Matter] which results in decreased expression of UCP1 protein (PMID 24886175, 33241196)
- [nickel sulfate co-treated with Particulate Matter] results in decreased expression of UCP1 mRNA (PMID 23126276)
- [nickel sulfate co-treated with Particulate Matter] results in decreased expression of UCP1 protein (PMID 23126276)
- [Particulate Matter results in increased abundance of Nitrates] which results in increased expression of UFC1 mRNA (PMID 35964746)
- [Particulate Matter results in increased abundance of Nitrates] which results in increased expression of UFSP1 mRNA (PMID 35964746)
- [Air Pollutants results in increased abundance of Particulate Matter] which results in increased expression of UGCG mRNA (PMID 36858098)
- [Particulate Matter results in increased abundance of Nitrates] which results in increased expression of UGGT1 mRNA (PMID 35964746)
- [Air Pollutants results in increased abundance of Particulate Matter] which results in increased expression of UGP2 mRNA (PMID 32579111)
- [Air Pollutants results in increased abundance of Particulate Matter] which results in decreased expression of UGT2B5 mRNA (PMID 36068749)
- [Air Pollutants results in increased abundance of Particulate Matter] which results in decreased expression of UHRF1 mRNA (PMID 36008994)
